Ubiquinone biosynthesis in Histophilus somni (strain 129Pt) (Haemophilus somnus)

Class: Cofactor biosynthesis

Member: 4-hydroxybenzoate octaprenyltransferase, gene ubiA (HS_0159), UniProt Q0I0W3, EC 2.5.1.39
  all-trans-octaprenyl diphosphate + 4-hydroxybenzoate = 4-hydroxy-3-(all-trans-octaprenyl)benzoate + diphosphate [RHEA:27782]
  Cofactors: Mg(2+)
  Location: Cell inner membrane; Multi-pass membrane protein
  Function: Catalyzes the prenylation of para-hydroxybenzoate (PHB) with an all-trans polyprenyl group. Mediates the second step in the final reaction sequence of ubiquinone-8 (UQ-8) biosynthesis, which is the condensation of the polyisoprenoid side chain with PHB, generating the first membrane-bound Q intermediate 3-octaprenyl-4-hydroxybenzoate.
  Evidence for the pathway: by sequence model
Member: 3-octaprenyl-4-hydroxybenzoate carboxy-lyase, gene ubiD (HS_0474), UniProt Q0I278, EC 4.1.1.98
  a 4-hydroxy-3-(all-trans-polyprenyl)benzoate + H(+) = a 2-(all-trans-polyprenyl)phenol + CO2 [RHEA:41680]
  Cofactors: prenylated FMN, Mn(2+)
  Location: Cell membrane; Peripheral membrane protein
  Evidence for the pathway: by sequence model
Member: Ubiquinone biosynthesis O-methyltransferase, gene ubiG (HS_1162), UniProt Q0I3Y4, EC 2.1.1.222, 2.1.1.64
  a 3-demethylubiquinol + S-adenosyl-L-methionine = a ubiquinol + S-adenosyl-L-homocysteine + H(+) [RHEA:44380]
  a 3-(all-trans-polyprenyl)benzene-1,2-diol + S-adenosyl-L-methionine = a 2-methoxy-6-(all-trans-polyprenyl)phenol + S-adenosyl-L-homocysteine + H(+) [RHEA:31411]
  Function: O-methyltransferase that catalyzes the 2 O-methylation steps in the ubiquinone biosynthetic pathway.
  Evidence for the pathway: by sequence model
Regulator: Probable protein kinase UbiB, gene ubiB (HS_0544), UniProt Q0I208, EC 2.7.-.-
  Location: Cell inner membrane; Multi-pass membrane protein
  Function: Is probably a protein kinase regulator of UbiI activity which is involved in aerobic coenzyme Q (ubiquinone) biosynthesis.
